EC 2.3.3.1: citrate (Si)-synthase

Reaction catalysed:
- oxaloacetate + acetyl-CoA + H2O = citrate + CoA + H(+)
Other names: (R)-citrate synthase; citrate oxaloacetate-lyase [(pro-3S)-CH2COO->acetyl-CoA]
Comments:
- The stereospecificity of this enzyme is opposite to that of EC 2.3.3.3, which is found in some anaerobes.
- Citrate synthase for which the stereospecificity with respect to C2 of oxaloacetate has not been established are included in EC 2.3.3.16.
- Formerly EC 4.1.3.7.
Class: Transferases (EC 2.-.-.-) > Acyltransferases (EC 2.3.-.-) > Acyl groups converted into alkyl groups on transfer (EC 2.3.3.-)
Rhea reactions: oxaloacetate + acetyl-CoA + H2O = citrate + CoA + H(+) (RHEA:16845)
Pathways recorded on its proteins:
- Carbohydrate metabolism; tricarboxylic acid cycle; isocitrate from oxaloacetate (21)

Swiss-Prot proteins (21 in 20 organisms):
- Amblyrhynchus cristatus (Galapagos marine iguana): CS (Q0GNE1)
- Bos taurus (Bovine): CS (Q29RK1)
- Danio rerio (Zebrafish) (Brachydanio rerio): cs (Q7ZVY5)
- Gallus gallus (Chicken): CS (P23007)
- Homo sapiens (Human): CS (O75390)
- Iguana iguana (Common iguana): CS (Q0GNE0)
- Kajikia audax (Striped marlin) (Tetrapturus audax): cs (Q6S9V5)
- Katsuwonus pelamis (Skipjack tuna) (Scomber pelamis): cs (Q6S9V7)
- Macaca fascicularis (Crab-eating macaque) (Cynomolgus monkey): CS (P0C1Z2)
- Mesocricetus auratus (Golden hamster): CS (Q0QEL7)
- Mus musculus (Mouse): Cs (Q9CZU6)
- Rattus norvegicus (Rat): Cs (Q8VHF5)
- Saccharomyces cerevisiae (strain ATCC 204508 / S288c) (Baker's yeast): CIT1 (P00890), CIT3 (P43635)
- Sus scrofa (Pig): CS (P00889)
- Tetraodon nigroviridis (Spotted green pufferfish) (Chelonodon nigroviridis): cs (Q4S5X1)
- Thunnus albacares (Yellowfin tuna) (Neothunnus macropterus): cs (Q6S9V9)
- Thunnus obesus (Bigeye tuna): cs (Q6S9V8)
- Xenopus laevis (African clawed frog): cs (Q7ZWZ5)
- Xenopus tropicalis (Western clawed frog) (Silurana tropicalis): cs (Q28DK1)
- Xiphias gladius (Swordfish) (Tetrapterus imperator): cs (Q6S9V6)
